Reaction: Pyruvate + Phosphate + O2 <-> CO2 + Acetyl phosphate + H2O2 (SABIO-RK)

Lactobacillus plantarum: pyruvate oxidase (EC 1.2.3.3). Source: The role of Val-265 for flavin adenine dinucleotide (FAD) binding in pyruvate oxidase: FTIR, kinetic, and crystallographic studies on the enzyme variant V265A (PMID 15794646).
  - Pyruvate + Phosphate + O2 => CO2 + Acetyl phosphate + H2O2
Lactobacillus plantarum: pyruvate oxidase (EC 1.2.3.3). Source: Radical phosphate transfer mechanism for the thiamin diphosphate- and FAD-dependent pyruvate oxidase from Lactobacillus plantarum. Kinetic coupling of intercofactor electron transfer with phosphate transfer to acetyl-thiamin diphosphate via a transient FAD semiquinone/hydroxyethyl-ThDP radical pair (PMID 16201755).
  - Phosphate + O2 + Pyruvate => Acetyl phosphate + CO2 + H2O2; recombinant; pH 6, 25 °C; concentration(Pyruvate) 0.05 M, kcat 0.32 s^-1, concentration(unknown compound) 1.6e-05 M, specific enz. activity 5e-06 katal g^-1
  - Phosphate + O2 + Pyruvate => Acetyl phosphate + CO2 + H2O2; recombinant; pH 6, 25 °C; specific enz. activity 0.0005333 katal g^-1, kcat 35 s^-1, concentration(unknown compound) 1.6e-05 M, concentration(Pyruvate) 0.05 M
Lactobacillus plantarum: pyruvate oxidase (EC 1.2.3.3), pox5 (P37063). Source: Mechanism of elementary catalytic steps of pyruvate oxidase from Lactobacillus plantarum (PMID 10978159).
  - Phosphate + Pyruvate + O2 => H2O2 + Acetyl phosphate + CO2; cofactor Thiamine diphosphate, Mg2+, FAD; pH 6, 25 °C; kcat 16 s^-1, concentration(unknown compound) 2e-05 M, concentration(Pyruvate) 0.02 M
Lactobacillus plantarum: pyruvate oxidase (EC 1.2.3.3), pox5 (P37063). Source: Purification and biochemical characterization of pyruvate oxidase from Lactobacillus plantarum (PMID 6480556).
  - Pyruvate + O2 + Phosphate => Acetyl phosphate + H2O2 + CO2; cofactor FAD, Thiamine diphosphate, Mn2+; rate law Michaelis-Menten; pH 5.7, 25 °C; concentration(Thiamine diphosphate) 0.0002 M, concentration(FAD) 0.0001 M, concentration(Mn2+) 0.0002 M, Km(Pyruvate) 0.0004 M, concentration(Pyruvate) 0 to 0.01 M
  - O2 + Pyruvate + Phosphate => H2O2 + CO2 + Acetyl phosphate; cofactor FAD, Thiamine diphosphate, Mn2+; rate law Michaelis-Menten; pH 5.7, 25 °C; concentration(Pyruvate) 0.01 M, Km(Phosphate) 0.0023 M, concentration(Mn2+) 0.0002 M, concentration(Thiamine diphosphate) 0.0002 M, concentration(FAD) 0.0001 M
Lactobacillus plantarum: pyruvate oxidase (EC 1.2.3.3), pox5 (P37063). Source: Activation of thiamin diphosphate and FAD in the phosphatedependent pyruvate oxidase from Lactobacillus plantarum (PMID 9582325).
  - Phosphate + O2 + Pyruvate => Acetyl phosphate + H2O2 + CO2; cofactor Thiamine diphosphate, FAD; pH 6, 25 °C; concentration(O2) 0.00025 M, kcat 17.9 s^-1, Km(2,6-Dichloroindophenol) 2e-05 M, Km(Phosphate) 0.0045 M, concentration(Pyruvate) 0 to 0.04 M, concentration(Phosphate) 0 to 0.042 M, Km(Pyruvate) 0.0016 M
  - Phosphate + Pyruvate + O2 => Acetyl phosphate + CO2 + H2O2; cofactor FAD, Thiamine diphosphate; pH 6, 25 °C; concentration(Phosphate) 0 to 0.042 M, concentration(O2) 0 to 0.00025 M, Km(O2) 7e-05 M, concentration(Pyruvate) 0 to 0.04 M, Km(Phosphate) 0.0023 M, kcat 9.6 s^-1, Km(Pyruvate) 0.0004 M